MNXR200928: reaction in the MetaNetX namespace

Reaction: 1-octadecanoyl-2-(9Z-octadecenoyl)-sn-glycero-3-phosphocholine (MNXM32526) + 1-nonadecanoyl-sn-glycero-3-phosphocholine (MNXM69885) = 1-nonadecanoyl-2-(9Z-octadecenoyl)-sn-glycero-3-phosphocholine (MNXM69900) + 1-octadecanoyl-sn-glycero-3-phosphocholine (MNXM734086)
Mass and charge balanced.
Compounds:
- 1-octadecanoyl-2-(9Z-octadecenoyl)-sn-glycero-3-phosphocholine (MNXM32526; chebi:75034), C44H86NO8P, charge 0, SMILES CCCCCCCC/C=C\CCCCCCCC(=O)O[C@H](COC(=O)CCCCCCCCCCCCCCCCC)COP(=O)([O-])OCC[N+](C)(C)C
- 1-nonadecanoyl-sn-glycero-3-phosphocholine (MNXM69885; chebi:131989), C27H56NO7P, charge 0, SMILES CCCCCCCCCCCCCCCCCCC(=O)OC[C@@H](O)COP(=O)([O-])OCC[N+](C)(C)C
- 1-nonadecanoyl-2-(9Z-octadecenoyl)-sn-glycero-3-phosphocholine (MNXM69900; chebi:172373), C45H88NO8P, charge 0, SMILES CCCCCCCC/C=C\CCCCCCCC(=O)O[C@H](COC(=O)CCCCCCCCCCCCCCCCCC)COP(=O)([O-])OCC[N+](C)(C)C
- 1-octadecanoyl-sn-glycero-3-phosphocholine (MNXM734086; chebi:73858), C26H54NO7P, charge 0, SMILES CCCCCCCCCCCCCCCCCC(=O)OC[C@@H](O)COP(=O)([O-])OCC[N+](C)(C)C

The same reaction in each source database:
- Rhea 67504: 1-nonadecanoyl-sn-glycero-3-phosphocholine + 1-octadecanoyl-2-(9Z-octadecenoyl)-sn-glycero-3-phosphocholine = 1-nonadecanoyl-2-(9Z-octadecenoyl)-sn-glycero-3-phosphocholine + 1-octadecanoyl-sn-glycero-3-phosphocholine
